# Briciclib
KEGG drug group DG01851

[Members]
D10614  Briciclib (USAN/INN)
D10694  Briciclib sodium (USAN)
